chrne (ZFIN:ZDB-GENE-040808-32)
Organism: Danio rerio
Type: Gene Ontology causal activity model

Annotated activities:
- chrne acts causally upstream of or within synaptic transmission, cholinergic [direct assay: PMID 21844221]
Other statements:
- chrne (contributes to acetylcholine receptor activity) [direct assay: PMID 22580045]
- chrne (part of acetylcholine-gated channel complex) [direct assay: PMID 22580045]